Relations of Homo sapiens N-acetylserotonin in Recon X, through Pathway Commons
Pathway Commons derived these pairs by rule from the database's reactions. Any PMIDs belong to those reactions, and may not test the pair.

N-acetylserotonin is produced from acetyl-CoA(4-) [PMID 8661026]; serotonin(1+) [PMID 8661026].
N-acetylserotonin is used to produce S-adenosyl-L-homocysteine [PMID 8397829]; melatonin [PMID 7989373, 8397829].
N-acetylserotonin reacts with S-adenosyl-L-methionine [PMID 8397829].